MNXR201830: reaction in the MetaNetX namespace

Reaction: alpha-L-fucose (MNXM1364298) [side 1] + 2 Na(+) (MNXM27) [side 1] = alpha-L-fucose (MNXM1364298) [side 2] + 2 Na(+) (MNXM27) [side 2]
Mass and charge balanced. Transport between compartments.
Compounds:
- alpha-L-fucose (MNXM1364298; chebi:42548), C6H12O5, charge 0, SMILES C[C@@H]1O[C@@H](O)[C@@H](O)[C@H](O)[C@@H]1O
- Na(+) (MNXM27; chebi:29101), Na, charge 1, SMILES [Na+]

The same reaction in each source database:
- Rhea 72995: L-fucose(out) + 2 Na(+)(out) = L-fucose(in) + 2 Na(+)(in)
